A lipid-related gene of Saccharomyces cerevisiae S288c (LIPID MAPS Proteome Database).

Function: Component of the cell wall.
Induction: Induced during anaerobic growth and completely repressed during aerobic growth. {ECO:0000269 PubMed:11292809, ECO:0000269 PubMed:9224891}.
Ptm: Extensively O-glycosylated.
Ptm: The GPI-anchor is attached to the protein in the endoplasmic reticulum and serves to target the protein to the cell surface. There, the glucosamine-inositol phospholipid moiety is cleaved off and the GPI-modified mannoprotein is covalently attached via its lipidless GPI glycan remnant to the 1,6-beta-glucan of the outer cell wall layer.
Similarity: Belongs to the SRP1/TIP1 family
Similarity: Belongs to the SRP1/TIP1 family. {ECO:0000305}.
Subcellular Location: Secreted, cell wall {ECO:0000269 PubMed:10322008}. Membrane {ECO:0000269 PubMed:10322008}; Lipid-anchor, GPI-anchor {ECO:0000269 PubMed:10322008}. Note=Covalently-linked GPI-modified cell wall protein (GPI-CWP).
Subcellular Location: Secreted, cell wall . Membrane ; Lipid-anchor, GPI-anchor . Note=Covalently-linked GPI-modified cell wall protein (GPI-CWP).
GO process: response to stress (IEA); sterol transport (IMP)
GO component: anchored component of membrane (IEA); extracellular region (IEA); fungal-type cell wall (IDA)
Domains: SRP1_TIP1

Name of this entry: DAN1, Dan1p (Saccharomyces cerevisiae S288c).